# Blood coagulation accelerant
KEGG drug group DG02014

Class:
  Blood modifier agent
  DG02016  Hemostatics

Members:
  Blood coagulation factor
  DG00167  Human fibrinogen
  C00393  Fibrinogen
  D08792  Freeze-dried human fibrinogen  <JP>
  DG00170  Blood coagulation factor VIII
  D08798  Freeze-dried human blood-coagulation factor VIII  <JP>
  D05401  Octocog alfa (INN); Octocog alfa (genetical recombination) (JAN)
  D05409  Rurioctocog alfa (genetical recombination) (JAN)  <JP>
  D08232  Moroctocog alfa (INN)
  D10227  Turoctocog alfa (INN); Turoctocog alfa (genetical recombination) (JAN)  <JP>
  D10539  Efraloctocog alfa (genetical recombination) (JAN)  <JP>
  D10758  Turoctocog alfa pegol (genetical recombination) (JAN)  <JP>
  D10759  Damoctocog alfa pegol (INN); Damoctocog alfa pegol (genetical recombination) (JAN)  <JP>
  D10760  Rurioctocog alfa pegol (genetical recombination) (JAN)  <JP>
  D10771  Octocog beta (genetical recombination) (JAN)  <JP>
  D10818  Lonoctocog alfa (INN); Lonoctocog alfa (genetical recombination) (JAN)  <JP>
  D10830  Efmoroctocog alfa (INN)
  D10831  Susoctocog alfa (INN); Susoctocog alfa (genetical recombination) (JAN)  <JP>
  D10842  Simoctocog alfa (INN); Simoctocog alfa (genetical recombination) (JAN)  <JP>
  D12441  Efanesoctocog alfa (INN); Efanesoctocog alfa (genetical recombination) (JAN)  <JP>
  DG00171  Blood coagulation factor IX
  D08797  Freeze-dried human blood-coagulation factor IX  <JP/US>
  D08794  Human blood-coagulation factor IX complex, dried  <JP>
  D05201  Nonacog alfa (USAN/INN); Nonacog alfa (genetical recombination) (JAN)  <JP>
  D10401  Trenonacog alfa (USAN/INN)
  D10538  Nonacog gamma (INN); Nonacog gamma (genetical recombination) (JAN)
  D10757  Nonacog beta pegol (INN); Nonacog beta pegol (genetical recombination) (JAN)  <JP>
  D10770  Albutrepenonacog alfa (INN); Albutrepenonacog alfa (genetical recombination) (JAN)  <JP>
  D10522  Eftrenonacog alfa (INN); Eftrenonacog alfa (genetical recombination) (JAN)  <JP>
  DG00172  Blood coagulation factor VII
  D00172  Eptacog alfa (INN); Eptacog alfa (activated) (genetical recombination) (JAN)  <JP/US>
  D10139  Vatreptacog alfa (activated) (genetical recombination) (JAN); Vatreptacog alfa (activated) (INN)
  D08802  Human blood-coagulation factor XIII fraction, dried  <JP>
  D08681  Vonicog alfa (USAN); Vonicog alfa (genetical recombination) (JAN)  <JP>
  D10532  Catridecacog (INN); Catridecacog (genetical recombination) (JAN)  <JP>
  D12434  Valoctocogene roxaparvovec (USAN/INN)
  D12500  Etranacogene dezaparvovec (USAN/INN)  <US>
  D12908  Fidanacogene elaparvovec (USAN/INN)
  Vitamin K
  D00148  Phytonadione (JP19/USP); Phytomenadione (INN)  <JP/US>
  DG00166  Menadione
  D02335  Menadione (USP)
  D08177  Menadione sodium bisulfite (INN)
  D00100  Menatetrenone (JP19/INN)  <JP>
  DG01602  Menadiol
  D08175  Menadiol (BAN)
  D04908  Menadiol sodium diphosphate (USP)
  D08176  Menadiol sodium sulfate (INN)
  Thrombin
  D00090  Thrombin (JP19/USP/INN)  <JP/US>
  D09016  Thrombin alfa (USAN/INN)
  D03331  Hemocoagulase (JAN)
